MNXR130417: medium-chain acyl-CoA dehydrogenase

Reaction: Reduced acceptor (MNXM1102420) + 4-Nitronate-but-2-enoyl-CoA (MNXM166451) = 4-Nitrobutyryl-CoA (MNXM166449) + Acceptor (MNXM8975)
Not balanced or not checked.
EC numbers: 1.3.8.7 (medium-chain acyl-CoA dehydrogenase)

The same reaction in each source database:
- SABIO-RK 11327: Acceptor + 4-Nitrobutyryl-CoA = Reduced acceptor + 4-Nitronate-but-2-enoyl-CoA
